Ortholog: FMN reductase (NADPH)
KEGG ortholog K19285
Symbol: nfrA1
EC: 1.5.1.38

Reactions catalysed:
- Reduced FMN + NADP+ <=> FMN + NADPH + H+ (R05706)

Pathways:
- Riboflavin metabolism (map00740)
- Metabolic pathways (map01100)

Genes in model organisms:
- Bacillus subtilis subsp. subtilis 168: nfrA
